Relations of Homo sapiens ALG3 in KEGG, through Pathway Commons
These relations were computed from reaction records, so a cited paper may support only one of the underlying steps.

ALG3 catalyses a step that follows the step catalysed by PIGB; PIGV.
ALG3 catalyses a step that precedes the step catalysed by PIGB; PIGV.